RHEA:72827: N-carbamoyl-L-alanine + H2O + 2 H(+) = L-alanine + NH4(+) + CO2

Left side:
- N-carbamoyl-L-alanine [N-carbamoyl-L-alaninate]: CHEBI:192535; formula C4H7N2O3, charge -1; SMILES C[C@H](NC(N)=O)C(=O)[O-]
- H2O [water]: CHEBI:15377; formula H2O, charge 0; SMILES O
- 2 x H(+) [hydron]: CHEBI:15378; formula H, charge 1; SMILES [H+]
Right side:
- L-alanine [L-alanine zwitterion]: CHEBI:57972; formula C3H7NO2, charge 0; SMILES C[C@H]([NH3+])C(=O)[O-]
- NH4(+) [ammonium]: CHEBI:28938; formula H4N, charge 1; SMILES [NH4+]
- CO2 [carbon dioxide]: CHEBI:16526; formula CO2, charge 0; SMILES O=C=O
Reaction SMILES (left to right): C[C@H](NC(N)=O)C(=O)[O-].[H]O[H].[H+].[H+]>>C[C@H]([NH3+])C(=O)[O-].[H][N+]([H])([H])[H].O=C=O
Status: approved, chemically balanced.
Gene Ontology function: GO:0050538 N-carbamoyl-L-amino-acid hydrolase activity
Specific form of: an N-carbamoyl-L-alpha-amino acid + H2O + 2 H(+) = an L-alpha-amino acid + NH4(+) + CO2 (RHEA:17581)

Enzymes curated in Swiss-Prot (2 proteins, 2 organisms):
- Geobacillus stearothermophilus (Bacillus stearothermophilus): amaB, N-carbamoyl-L-amino acid amidohydrolase (P37113; physiological direction left-to-right; experimental; PMID:9023955)
- Rhizobium meliloti (Ensifer meliloti) (Sinorhizobium meliloti): hyuC, N-carbamoyl-L-amino-acid amidohydrolase (Q6DTN4; physiological direction left-to-right; experimental; PMID:16254442)

Literature: PMID:9023955, PMID:16254442
